Kinetic measurements of one enzymatic reaction
Homo sapiens: adenosine kinase (EC 2.7.1.20), ADK (P55263). Source: Identification and characterization of a unique adenosine kinase from Mycobacterium tuberculosis (PMID 14594827).
  - forward direction; tissue CEM cell; activated by KCl; rate law Michaelis-Menten; pH 7.5, 37 °C; concentration(ATP) 0.001 M, concentration(KCl) 0.04 M, Vmax 1.067e-08 ± 3.5e-09 mol s^-1 g^-1, Km(2-Methyladenosine) 0.000961 ± 0.000385 M
Mycobacterium tuberculosis: adenosine kinase (EC 2.7.1.20), adoK (A5U4N0). Source: Identification and characterization of a unique adenosine kinase from Mycobacterium tuberculosis (PMID 14594827).
  - forward direction; activated by KCl; rate law Michaelis-Menten; pH 8, 37 °C; concentration(KCl) 0.01 M, concentration(ATP) 0.005 M, Km(2-Methyladenosine) 7.9e-05 ± 2.6e-05 M, Vmax 1.2e-06 ± 6.5e-08 mol s^-1 g^-1
  - forward direction; rate law Michaelis-Menten; pH 8, 37 °C; concentration(ATP) 0.005 M, Vmax 3.833e-08 mol s^-1 g^-1, Km(2-Methyladenosine) 0.000709 M

Reaction: ATP + 2-Methyladenosine <-> ADP + 2-Methyl-AMP (SABIO-RK)